Structure and signaling machinery of the Met receptor
The Met oncogene and basal-like breast cancer: another culprit to watch out for?. Stefania Gastaldi, et al. Breast Cancer Res. 2010;12(4):208-208. PMC2949647, F1

Structure and signaling machinery of the Met receptor. Met is an α/β heterodimer formed by a completely extracellular α subunit and a transmembrane β subunit that contains the tyrosine kinase activity. The extracellular region of Met encompasses a large Sema domain - which spans the α subunit and part of the β subunit, folding into a β-propeller structure - a cysteine-rich domain and four repeats of an unusual type of immunoglobulin-like domain. The intracellular portion of Met includes the kinase domain - with two catalytic tyrosines (Tyr1234 and Tyr1235) that enhance the receptor enzymatic activity following transphosphorylation - and key tyrosine residues in the carboxy-terminal tail (Tyr1349 and Tyr1356). Phosphorylation of these distal tyrosines creates docking sites for several interactors, many of which are schematized here. Recruitment of these signaling effectors activates downstream pathways that together enable biological execution of the invasive growth process. The Ras-Erk/mitogen-activated protein kinase (MAPK) cascade launches a program of transcriptional modulation that involves changes in the expression of cell-cycle regulators and extracellular matrix proteinases. Ras also stimulates the Rac1/Cdc42-PAK pathway, which, together with the Gab1-Crk-C3G-Rap1 axis, regulates the activity of cytoskeletal and adhesion molecules such as cadherins, Arp, N-WASP, paxillin, integrins and focal adhesion kinase. The Gab1-phosphoinositide 3-kinase (PI3K)-Akt pathway encourages cell survival by inhibiting the proapoptotic molecule Bad and the apopototic effector caspase 9.

Text mining of the figure suggests these Homo sapiens genes: GAB1, GRB2, CRK, CDC42, RAC1, ETS1
